OptFlux repository model iVW583: Riboflavin metabolism
Organism: an organism that the file does not name
12 reactions and 11 genes.

1. Nicotinate-nucleotide-dimethylbenzimidazole (961), EC 2.4.2.21
   MBENZ + NAMN -> NAC + NPRMBENZ  (cytoplasm)
   Genes: Contig420.orf1

2. GTP cyclohydrolase II (964), EC 3.5.4.25
   GTP -> D6RP5P + FOR + PPI  (cytoplasm)
   Genes: Contig836.orf2

3. diaminohydroxyphosphoribosylaminopyrimidine deaminase (968), EC 3.5.4.26
   D6RP5P -> A6RP5P + NH3  (cytoplasm)
   Genes: G_0031

4. 5-amino-6-(5-phosphoribosylamino)uracil reductase (969), EC 1.1.1.193
   A6RP5P + NADPH -> A6RP5P2 + NADP  (cytoplasm)
   Genes: Contig462.orf1

5. pyrimidine phosphatase (971)
   A6RP5P2 -> A6RP + PI  (cytoplasm)
   Genes: G_0033

6. 6,7-dimethyl-8-ribityllumazine synthase (962), EC 2.5.1.9
   A6RP + DB4P -> D8RL + PI  (cytoplasm)
   Genes: G_0030

7. 6,7-dimethyl-8-ribityllumazine synthase (970), EC 2.5.1.9
   2 D8RL -> A6RP + RIBFLAV  (cytoplasm)
   Genes: G_0032

8. riboflavin kinase/FMN adenylyltransferase (963), EC 2.7.1.26
   ATP + RIBFLAV -> ADP + FMN  (cytoplasm)
   Genes: Contig1559.orf2

9. FMN adenylyltransferase (972), EC 2.7.7.2
   ATP + FMN -> FAD + PPI  (cytoplasm)
   Genes: Contig1559.orf2

10. GTP cyclohydrolase II (965), EC 3.5.4.25
   GTP -> D6RP5P + FOR + PPI  (cytoplasm)
   Genes: Contig1359.orf5

11. GTP cyclohydrolase II (966), EC 3.5.4.25
   GTP -> D6RP5P + FOR + PPI  (cytoplasm)
   Genes: Contig1369.orf5

12. GTP cyclohydrolase II (967), EC 3.5.4.25
   GTP -> D6RP5P + FOR + PPI  (cytoplasm)
   Genes: Contig1456.orf8

Genes: Contig420.orf1, G_0030, Contig1559.orf2, Contig836.orf2, Contig1359.orf5, Contig1369.orf5, Contig1456.orf8, G_0031, Contig462.orf1, G_0032, G_0033